EC 2.1.2.11, 3-methyl-2-oxobutanoate hydroxymethyltransferase (SABIO-RK enzyme)
Other names: 5,10-methylenetetrahydrofolate:3-methyl-2-oxobutanoate hydroxymethyltransferase; alpha-ketoisovalerate hydroxymethyltransferase; dehydropantoate hydroxymethyltransferase; ketopantoate hydroxymethyltransferase; oxopantoate hydroxymethyltransferase; 5,10-methylene tetrahydrofolate:alpha-ketoisovalerate hydroxymethyltransferase
Class: Transferases > Transferring one-carbon groups > Hydroxymethyl-, formyl- and related transferases

Reactions measured:
- H2O + 5,10-Methylenetetrahydrofolate + alpha-Ketovaline <-> 5,6,7,8-Tetrahydrofolate + 2-Dehydropantoate
- 2-Dehydropantoate + Tetrahydrofolyl-[Glu](2) <-> H2O + alpha-Ketovaline + 5,10-Methylenetetrahydrofolyl-[Glu](2)
- 2-Dehydropantoate + Tetrahydrofolyl-[Glu](3) <-> H2O + alpha-Ketovaline + 5,10-Methylenetetrahydrofolyl-[Glu](3)
- 2-Dehydropantoate + Tetrahydrofolyl-[Glu](4) <-> H2O + alpha-Ketovaline + 5,10-Methylenetetrahydrofolyl-[Glu](4)
- 2-Dehydropantoate + Tetrahydrofolyl-[Glu](5) <-> H2O + alpha-Ketovaline + 5,10-Methylenetetrahydrofolyl-[Glu](5)
- 2-Dehydropantoate + Tetrahydrofolyl-[Glu](6) <-> H2O + alpha-Ketovaline + 5,10-Methylenetetrahydrofolyl-[Glu](6)
- 2-Dehydropantoate + Tetrahydrofolyl-[Glu](7) <-> H2O + alpha-Ketovaline + 5,10-Methylenetetrahydrofolyl-[Glu](7)
- H2O + 5,10-Methylenetetrahydrofolate + 2-Oxobutyrate <-> 5,6,7,8-Tetrahydrofolate + 4-Hydroxy-3-methyl-2-oxobutanoic acid
- H2O + 5,10-Methylenetetrahydrofolate + 2-Oxopentanoate <-> 5,6,7,8-Tetrahydrofolate + 3-Hydroxymethyl-2-oxopentanoic acid
- H2O + 5,10-Methylenetetrahydrofolate + 3-Methyl-2-oxopentanoate <-> 5,6,7,8-Tetrahydrofolate + 3-(Hydroxymethyl)-3-methyl-2-oxopentanoic acid